Clopidogrel Metabolism Pathway
Source: PathBank, through Pathway Commons. Organism: Homo sapiens.
Pathway Commons derived these pairs by rule from the database's reactions. Any PMIDs belong to those reactions, and may not test the pair.

Network:
2-oxoclopidogrel is consumed under control of CYP2B6, CYP2C19, CYP2C9, CYP3A4, CYP3A5, PON1.
clopidogrel is consumed under control of CYP1A2 [PMID 19170597, 19812348]; CYP2B6 [PMID 19812348]; CYP2C19 [PMID 17900275, 18532997, 19106084, 19170597, 19812348, 20180610].
clopidogrel is used to produce 2-oxoclopidogrel, hydrogen peroxide.
CYP1A2 controls production of hydrogen peroxide [PMID 25061110]; 2-oxoclopidogrel.
Each of CYP2B6, CYP2C19 controls production of 2-oxoclopidogrel, hydrogen peroxide.

Genes (7): CYP1A2, CYP2B6, CYP2C19, CYP2C9, CYP3A4, CYP3A5, PON1
Small molecules (3): 2-oxoclopidogrel; clopidogrel; hydrogen peroxide